N-acetylneuraminate degradation in Escherichia coli O8 (strain IAI1)

Class: Amino-sugar metabolism

Sub-pathway: D-fructose 6-phosphate from N-acetylneuraminate
Step 1 of 5: N-acetylneuraminate lyase, gene nanA (ECIAI1_3367), UniProt B7M0T7, EC 4.1.3.3
  aceneuramate = aldehydo-N-acetyl-D-mannosamine + pyruvate [RHEA:23296]
  Location: Cytoplasm
  Evidence for the pathway: by sequence model
Step 3 of 5: N-acetylmannosamine-6-phosphate 2-epimerase, gene nanE (ECIAI1_3365), UniProt B7M0T5, EC 5.1.3.9
  an N-acyl-D-mannosamine 6-phosphate => an N-acyl-D-glucosamine 6-phosphate [RHEA:23932]
  aldehydo-N-acetyl-D-mannosamine 6-phosphate => N-acetyl-D-glucosamine 6-phosphate [RHEA:25257]
  Function: Epimerase involved in the degradation of sialic acid. Converts N-acetylmannosamine-6-phosphate (ManNAc-6-P) to N-acetylglucosamine-6-phosphate (GlcNAc-6-P).
  Evidence for the pathway: by sequence model
Step 5 of 5: Glucosamine-6-phosphate deaminase, gene nagB (ECIAI1_0656), UniProt B7M5J6, EC 3.5.99.6
  alpha-D-glucosamine 6-phosphate + H2O = beta-D-fructose 6-phosphate + NH4(+) [RHEA:12172]
  Regulation: Allosterically activated by N-acetylglucosamine 6-phosphate (GlcNAc6P).
  Evidence for the pathway: by sequence model
